C1y-C1y:C5a+*-*+O7a:C1x+C1z-C1x+C1z; C5a-C7a:C1y+*-*+O7a:C1a+O5a-C1a+O6a
KEGG reaction class RC00140 (atom-type changes at the reaction centre, the different atoms and the matched atoms)

Substrate-product pairs:
  Progesterone / Testosterone acetate

Reactions:
  Progesterone + Oxygen + NADPH + H+ <=> Testosterone acetate + NADP+ + H2O (R02210)
  Progesterone + Reduced acceptor + Oxygen <=> Testosterone acetate + Acceptor + H2O (R02212)
